SNORD114-23 (Homo sapiens): relations recorded in Comparative Toxicogenomics Database

SNORD114-23 is affected by DDT [PMID 25014179]; benzo[a]pyrene [PMID 27901495]; methylisothiazolinone [PMID 31629900].